Reaction: Lecithin (MNXM1107699) + 2 H2O (WATER) = sn-glycerol 3-phosphocholine (MNXM1369256) + 2 Carboxylates (MNXM496984)
Not balanced or not checked.
Compounds:
- Lecithin (MNXM1107699; seedM:cpd11624), C10H18NO8P*2, charge 0, SMILES [*]C(=O)OCC(COP(=O)([O-])OCC[N+](C)(C)C)OC([*])=O
- H2O (WATER; mnx:WATER), H2O, charge 0, SMILES [H]O[H]
- sn-glycerol 3-phosphocholine (MNXM1369256; chebi:16870), C8H20NO6P, charge 0, SMILES C[N+](C)(C)CCOP(=O)([O-])OC[C@H](O)CO
- Carboxylates (MNXM496984; seedM:cpd26675), CHO2*, charge 0, SMILES [*]C(=O)O[H]

The same reaction in each source database:
- ModelSEED: 2 H2O + Lecithin = 2 H+ + Glycerophosphocholine + 2 Carboxylates

Names: phosphatidylcholine phospholipase

Source identifiers: ModelSEED rxn40873
MetaNetX MNXR183719
